Pathway figure: Tetrahydrobiopterin metabolism and endothelial nitric oxide synthase uncoupling
Paper: Role for Tetrahydrobiopterin in the Fetoplacental Endothelial Dysfunction in Maternal Supraphysiological Hypercholesterolemia. Andrea Leiva, et al. Oxid Med Cell Longev. 2016;2016:5346327. PMC4677232, F1

Caption: Tetrahydrobiopterin metabolism and endothelial nitric oxide synthase uncoupling. (a) The first step in the de novo synthesis of tetrahydrobiopterin (BH4) is the rate limiting reaction involving the enzyme GTP cyclohydrolase 1 (GTPCH1), whose substrate is GTP. An alternative salvage pathway for BH4synthesis is the reduction of 7,8-dihydrobiopterin (BH2) to BH4 by the enzyme dihydrofolate reductase (DHFR). BH2 is generated from sepiapterin by the sepiapterin reductase enzyme (SR). Oxidative stress may be an environmental condition that promotes the oxidation of BH4 to BH2, decreasing the bioavailability of BH4. (b) Under physiological conditions, nitric oxide synthases (NOS, coupled NOS) generate nitric oxide, following the metabolism of L-arginine into L-citrulline in the presence of BH4. However, uncoupling NOS (uncoupled eNOS) with these enzymes may result in the generation of a superoxide anion (O2∙−). This phenomenon results from a deficiency in BH4 and an increased BH2 bioavailability (from data in [, , ]).
